One subsystem of Casini2022 - Methanothermobacter marburgensis Marburg (BioModels MODEL2211290003), a genome-scale metabolic model of Methanothermobacter marburgensis str. Marburg: 7 reactions and 6 genes.

reaction | equation | compartment | EC | gene rule | PMID
ThiC: 4-amino-2-methyl-5-diphosphomethylpyrimidine biosynthesis | 5-amino-1-(5-phospho-D-ribosyl)imidazole + S-Adenosyl-L-methionine, SAM <-> 4-Amino-2-methyl-5-phosphomethylpyrimidine, (4-Amino-2-methylpyrimidin-5-yl)methyl phosphate + formate + Intracellular proton, H+_c + 5'-Deoxyadenosine, 5'-da + L-Methionine + carbon monoxide | cytosol | 4.1.99.17 | ISG34_00630 or ISG34_00800 | -
ThiD: Phosphomethylpyrimidine kinase, 4-amino-2-methyl-5-diphosphomethylpyrimidine biosynthesis | 4-Amino-2-methyl-5-phosphomethylpyrimidine, (4-Amino-2-methylpyrimidin-5-yl)methyl phosphate + ATP -> 2-Methyl-4-amino-5-hydroxymethylpyrimidine diphosphate + ADP | cytosol | 2.7.4.7 | ISG34_04915 | -
ThiN: Thiamine-phosphate diphosphorylase | 2-Methyl-4-amino-5-hydroxymethylpyrimidine diphosphate + 4-4-methyl-5-(2-phosphonooxyethyl)-thiazole, 4-methyl-5-(2-phosphoethyl)-thiazole, THZ-P, 4-methyl-5-(?-hydroxyethyl)thiazole phosphate, HET-P + 2 Intracellular proton, H+_c <-> Diphosphate + Thiamine phosphate, TMP, Thiamine monophosphate + carbon dioxide | cytosol | 2.5.1.3 | ISG34_06190 | -
ThiL: Thiamine-phosphate kinase | ATP + Thiamine phosphate, TMP, Thiamine monophosphate -> ADP + Thiamine diphosphate, Thiamin pyrophosphate, TPP, ThPP | cytosol | 2.7.4.16 | ISG34_08795 | -
Thi4: sulfide-dependent adenosine diphosphate thiazole synthase | Glycine + NAD+ + Hydrogen sulfide <-> Nicotinamide, Vitamin PP, Niacinamide + ADP-5-ethyl-4-methylthiazole-2-carboxylate, (2-carboxylate-4-methyl-5-beta-(ethyl adenosine 5-diphosphate) thiazole, AHZ, ADT,adenylated thiazole + 3 water + Intracellular proton, H+_c | cytosol | 2.4.2.59 | ISG34_01020 | -
4-methyl-5-(2-phosphooxyethyl)thiazole synthesis | ADP-5-ethyl-4-methylthiazole-2-carboxylate, (2-carboxylate-4-methyl-5-beta-(ethyl adenosine 5-diphosphate) thiazole, AHZ, ADT,adenylated thiazole + water <-> AMP + 4-4-methyl-5-(2-phosphonooxyethyl)-thiazole, 4-methyl-5-(2-phosphoethyl)-thiazole, THZ-P, 4-methyl-5-(?-hydroxyethyl)thiazole phosphate, HET-P + 2 Intracellular proton, H+_c | cytosol | - | - | -
ThiD: Hydroxymethylpyrimidine kinase (ATP) | 4-Amino-5-hydroxymethyl-2-methylpyrimidine, HMP, Toxopyrimidine + ATP -> 4-Amino-2-methyl-5-phosphomethylpyrimidine, (4-Amino-2-methylpyrimidin-5-yl)methyl phosphate + ADP + Intracellular proton, H+_c | cytosol | 2.7.1.49 | ISG34_04915 | -

Genes: ISG34_00630, ISG34_00800, ISG34_04915, ISG34_01020, ISG34_06190, ISG34_08795

Subsystem: Thiamine Biosynthesis